Caption: Hypothetical pathway of JH signaling in wood roaches and termites. A common pathway involved in 20E synthesis may control a downstream molting process via the JH receptor. In termites, soldier-specific morphogenesis may be regulated by a specific JH receptor pathway, probably involved in the 20E signaling genes including HR39.
Paper: A Crucial Caste Regulation Gene Detected by Comparing Termites and Sister Group Cockroaches. Yudai Masuoka, et al. Genetics. 2018 Aug;209(4):1225-1234. PMC6063233, F6
Pathway figure: Hypothetical pathway of JH signaling in wood roaches and termites
